Regulon: MntR regulon
Species: Streptococcus gordonii str. Challis substr. CH1
Database: RegPrecise 3
Biological process: Manganese homeostasis
Effector: Manganese ion, (Mn2+)
Regulator family: DtxR
Regulator locus tag: SGO_1816
Regulog: MntR - Streptococcaceae
Regulator type: Transcription factor
Regulation mode: repressor
Size: 3 genes in 1 operons
Method: comparative genomics reconstruction; positions are relative to the first gene's start codon

Regulated operons:
Operon mntB-mntC-mntA
  Site: AAAATTAACTTGACTTAATTTT at -60 (score 6.4)
  mntB (SGO_1800): Manganese ABC transporter, ATP-binding protein
  mntC (SGO_1801): Manganese ABC transporter, permease protein
  mntA (SGO_1802): Manganese ABC transporter, substrate-binding protein
